Reaction: UDP-alpha-D-galactose (MNXM1104754) + Undecaprenyl phosphate (MNXM733031) = UMP (MNXM1104823) + Undecaprenyl-diphosphate-galactose (MNXM147330)
Not balanced or not checked.
Compounds:
- UDP-alpha-D-galactose (MNXM1104754; chebi:66914), C15H22N2O17P2, charge -2, SMILES O=C1C=CN([C@@H]2O[C@H](COP(=O)([O-])OP(=O)([O-])O[C@H]3O[C@H](CO)[C@H](O)[C@H](O)[C@H]3O)[C@@H](O)[C@H]2O)C(=O)N1
- Undecaprenyl phosphate (MNXM733031; biggM:udcpp), C55H90O4P, charge -1, SMILES CC(C)=CCCC(C)=CCCC(C)=CCCC(C)=CCCC(C)=CCCC(C)=CCCC(C)=CCCC(C)=CCCC(C)=CCCC(C)=CCCC(C)=CCOP(=O)([O-])O
- UMP (MNXM1104823; chebi:57865), C9H11N2O9P, charge -2, SMILES O=C1C=CN([C@@H]2O[C@H](COP(=O)([O-])[O-])[C@@H](O)[C@H]2O)C(=O)N1
- Undecaprenyl-diphosphate-galactose (MNXM147330; biggM:udcdpgal)

The same reaction in each source database:
- BiGG: UMP C9H11N2O9P + Undecaprenyl-diphosphate-galactose = Undecaprenyl phosphate + UDPgalactose

Names: Galactosyltransferase LPS O antigen biosynthesis

Source identifiers: BiGG OGLT
MetaNetX MNXR102158
